response to UV enabled by ercc6 Drer
GO-CAM causal activity model. Organism: Danio rerio.
Gene products: ercc6

Activities:
1. activity of ercc6 [mutant phenotype: PMID 41527836]
   is causally upstream of or within response to UV-C [mutant phenotype: PMID 41527836]